splicing factor 3A subunit 1
KEGG ortholog K12825
Symbol: SF3A1, SAP114

## Pathways
* Spliceosome (map03040)

## Functional classification
* KEGG Orthology (KO) > Brite Hierarchies > Protein families: genetic information processing > Spliceosome
* Spliceosome > Complex A > U2 snRNP components > U2 snRNP specific factors
* Spliceosome > Complex B > U2 snRNP components > U2 snRNP specific factors
* Spliceosome > Complex C > U2 snRNP components > U2 SnRNP specific factors

## Genes in model organisms
* Homo sapiens (human): SF3A1
* Mus musculus (house mouse): Sf3a1
* Drosophila melanogaster (fruit fly): Sf3a1
* Caenorhabditis elegans (nematode): prp-21
* Saccharomyces cerevisiae (budding yeast): PRP21
* Arabidopsis thaliana (thale cress): AT1G14640, AT1G14650, AT2G43960, AT3G27600, AT4G16200, AT5G06520
* Rattus norvegicus (rat): Sf3a1
* Danio rerio (zebrafish): sf3a1
* Schizosaccharomyces pombe (fission yeast): sap114
* Oryza sativa japonica (Japanese rice): 4328860

## References
* Chiara MD et al. Specific protein-protein interactions between the essential mammalian spliceosome-associated proteins SAP 61 and SAP 114. Proc Natl Acad Sci U S A 91:6403-7 (1994) PMID:8022796
